MNXR156950: Octodecanoyl-ACP exchange

Reaction: Octodecanoyl-ACP [side 1] = Octodecanoyl-ACP [side 2]
Mass and charge balanced. Transport between compartments.
Compounds:
- Octodecanoyl-ACP (MNXM1093476; biggM:octACP)

The same reaction in each source database:
- BiGG EX_octACP_e (Octodecanoyl-ACP exchange): Octodecanoyl-ACP [model boundary] = Octodecanoyl-ACP [extracellular]
